MNXR205581: reaction in the MetaNetX namespace

Reaction: NADH + acetyl-CoA + 9'-Carboxy-gamma-chromanol + diphosphate + AMP + H2O2 = 11'-Carboxy-gamma-chromanol + ATP + CoA + O2 + NAD(+)
Not balanced or not checked.

The same reaction in each source database:
- VMH HMR_6471: Water + O2 + h + Nicotinamide adenine dinucleotide + Coenzyme A + ATP + 11-Carboxy-gamma-chromanol => Nicotinamide adenine dinucleotide - reduced + Acetyl-CoA + AMP + Diphosphate + Hydrogen peroxide + 9-Carboxy-gamma-chromanol + hydroxide ion
